MIBiG BGC0000760: emulsan

Organism: Acinetobacter venetianus RAG-1 = CIP 110063 (NCBI taxon 1191460)
Biosynthetic class: saccharide
Locus: AJ243431.1
Annotation: completeness unknown, quality questionable.

Compounds
- emulsan: bioactivity: biofilm, emulsifier

Genes, in cluster order
- mip (CAB57192.1): putative macrophage infectivity potentiator
- wzc (CAB57193.1): protein tyrosine kinase. predicted role: biosynthetic, additional
- wzb (CAB57194.1): putative protein tyrosine phosphatase
- wza (CAB57195.1): putative outer membrane protein. predicted role: transport; domains Poly_export
- weeA (CAB57196.1): putative UDP-N-acetylglucosamine 2-epimerase. predicted role: biosynthetic, additional; domains Epimerase_2
- weeB (CAB57197.1): putative NDP-N-acetyl-D-galactosaminuronic acid dehydrogenase. predicted role: biosynthetic, additional
- weeC (CAB57198.1): putative galactoside acetyltransferase
- wzx (CAB57199.1): putative emulsan repeating unit flippase. predicted role: biosynthetic, additional; domains Polysacc_synt
- wzy (CAB57200.1): putative emulsan repeating unit polymerase
- weeD (CAB57201.1): putative glycosyl transferase
- weeE (CAB57202.1): unknown. predicted role: biosynthetic, additional; domain order PKS_ER
- weeF (CAB57203.1)
- weeG (CAB57204.1): putative glycosyltransferase. predicted role: biosynthetic, additional; domains Glycos_transf_1
- weeH (CAB57205.1): putative UDP-galactose phosphate transferase. predicted role: biosynthetic, additional; domains Bac_transf
- weeI (CAB57206.1): putative acetyltransferase
- weeJ (CAB57207.1): putative amino-transferase. predicted role: biosynthetic, additional; domain order Aminotran_1_2
- weeK (CAB57208.1): putative dTDP-glucose-4,6-dehydratase. predicted role: biosynthetic, additional; domains Polysacc_synt_2, RmlD_sub_bind
- galU (CAB57209.1): putative UTP-glucose-1-phosphate uridylyltransferase. predicted role: biosynthetic, additional; domains NTP_transf_3
- ugd (CAB57210.1): putative UDP-glucose dehydrogenase. predicted role: biosynthetic, additional
- pgi (CAB57211.1): putative phosphoglucose isomerase
- galE (CAB57212.1): putative UDP-glucose 4-epimerase. predicted role: biosynthetic, additional; domain order NAD_binding_4
- pgm (CAB57213.1): putative phosphoglucomutase

References: doi:10.1099/00221287-147-7-1937